Reaction: (24S)-cholest-5-ene-3beta,24-diol,NADPH-hemoprotein reductase:oxygen oxidoreductase (7alpha-hydroxylating)
KEGG reaction R07208

Equation:
Cerebrosterol + [Reduced NADPH---hemoprotein reductase] + Oxygen <=> (24S)-Cholest-5-ene-3beta,7alpha,24-triol + [Oxidized NADPH---hemoprotein reductase] + H2O

Compounds:
* H2O (C00001, H2O)
* Oxygen (C00007, O2)
* [Reduced NADPH---hemoprotein reductase] (C03024)
* [Oxidized NADPH---hemoprotein reductase] (C03161)
* Cerebrosterol (C13550, C27H46O2)
* (24S)-Cholest-5-ene-3beta,7alpha,24-triol (C15518, C27H46O3)

Substrate-product pairs:
* Cerebrosterol / (24S)-Cholest-5-ene-3beta,7alpha,24-triol (RC00524)

Pathways:
* Primary bile acid biosynthesis (map00120)

Enzymes:
* 24-hydroxycholesterol 7alpha-hydroxylase (EC 1.14.14.26)

Orthologs:
* 24-hydroxycholesterol 7alpha-hydroxylase (CYP39A1, K07439): human CYP39A1

Cross-references:
* RHEA: 46127
